Pathway figure: Relative functions and pathways in DN
Paper: Differential urinary glycoproteome analysis of type 2 diabetic nephropathy using 2D-LC–MS/MS and iTRAQ quantification. Zhengguang Guo, et al. J Transl Med. 2015;13:371. PMC4660682, Fig. 5
Candidate Homo sapiens genes, from OCR of the figure and alias matching: APOA2, CSF1, CD9, EGF, ASAH1, IL6ST, ANPEP, KLK3, TXN, LGALS3BP, CRP, LEP, HAMP

Caption: Relative functions and pathways in DN. a The apoptosis inhibitors were down-regulated in microalbuminuria. Differential proteins in HDL and LDL (b) and (c) acute phase signaling pathway in microalbuminuria (the protein expression changes in normalbuminuria, microalbuminuria and macroalbuminuria were shown in bar charts respectively)
